One subsystem of OptFlux repository model iMA871, a genome-scale metabolic model of an organism that the file does not name: 7 reactions and 10 genes.

1. Glycerol-3-phosphate acyltransferase, EC 2.3.1.15
   0.002 Eicosanoyl-[acp] + 0.015 Tetradecanoyl-[acp] + 0.039 Hexadecadienoyl-[acp]_C16H27OSR + 0.046 Hexadecenoyl-[acp]_C16H29OSR + 0.001 Pentadecanoyl-[acp]_C15H29OSR + 0.065 Octadecatrienoyl-[acp]_C18H29OSR + 0.03 Dodecanoyl-[acp] + 0.24 Hexadecanoyl-[acp] + 0.282 Octadecadienoyl-[acp]_C18H31OSR + 0.011 Tetradecenoyl-[acp]_C14H25OSR + Glycerol 3-phosphate + 0.093 Octadecanoyl-[acp] + 0.041 Heptadecanoyl-[acp]_C17H33OSR + 0.135 Octadecenoyl-[acp]_C18H33OSR => Acyl-carrier protein_HSR + 1-acyl-sn-glycerol-3-phosphate used for phosphatidylethanolamine  (cytoplasm)
   Genes: g188006

2. 1-acylglycerol-3-phosphate acyltransferase, EC 2.3.1.51
   0.002 Eicosanoyl-[acp] + 0.015 Tetradecanoyl-[acp] + 0.039 Hexadecadienoyl-[acp]_C16H27OSR + 0.046 Hexadecenoyl-[acp]_C16H29OSR + 0.001 Pentadecanoyl-[acp]_C15H29OSR + 0.065 Octadecatrienoyl-[acp]_C18H29OSR + 1-acyl-sn-glycerol-3-phosphate used for phosphatidylethanolamine + 0.03 Dodecanoyl-[acp] + 0.24 Hexadecanoyl-[acp] + 0.282 Octadecadienoyl-[acp]_C18H31OSR + 0.011 Tetradecenoyl-[acp]_C14H25OSR + 0.093 Octadecanoyl-[acp] + 0.041 Heptadecanoyl-[acp]_C17H33OSR + 0.135 Octadecenoyl-[acp]_C18H33OSR => Acyl-carrier protein_HSR + Phosphatidate used for phosphatidylethanolamine  (cytoplasm)
   Genes: g126602

3. Cdp-diacylglycerol synthetase (phosphatidate cytidylyltransferase ), EC 2.7.7.41
   CTP_C9H16N3O14P3 + Phosphatidate used for phosphatidylethanolamine <=> Pyrophosphate_H4O7P2 + Cdp-diacylglycerol used for phosphatidylethanolamine  (cytoplasm)
   Genes: g181254

4. Phosphatidylserine synthase, EC 2.7.8.8
   L-Serine_C3H7NO3 + Cdp-diacylglycerol used for phosphatidylethanolamine <=> Phosphatidylserine used for phosphatidylethanolamine + CMP_C9H14N3O8P  (cytoplasm)
   Genes: g51030

5. Phosphatidylserine decarboxylase, EC 4.1.1.65
   Phosphatidylserine used for phosphatidylethanolamine => Phosphatidylethanolamine + CO2_CO2  (cytoplasm)
   Genes: (((g194479 or g35440) or g202968) or g50299) or g41614

6. Glycerol-3-phosphate acyltransferase, EC 2.3.1.15
   0.002 Eicosanoyl-[acp] + 0.015 Tetradecanoyl-[acp] + 0.039 Hexadecadienoyl-[acp]_C16H27OSR + 0.046 Hexadecenoyl-[acp]_C16H29OSR + 0.001 Pentadecanoyl-[acp]_C15H29OSR + 0.065 Octadecatrienoyl-[acp]_C18H29OSR + 0.03 Dodecanoyl-[acp] + 0.24 Hexadecanoyl-[acp] + 0.282 Octadecadienoyl-[acp]_C18H31OSR + 0.011 Tetradecenoyl-[acp]_C14H25OSR + Glycerone phosphate_C3H7O6P + 0.093 Octadecanoyl-[acp] + 0.041 Heptadecanoyl-[acp]_C17H33OSR + 0.135 Octadecenoyl-[acp]_C18H33OSR => Acyl-carrier protein_HSR + 1-acyl-sn-glycerone phosphate used for phosphatidylethanolamine  (cytoplasm)
   Genes: g188006

7. Acyldihydroxyacetonephosphate reductase/ acylglycerone-phosphate reductase, EC 1.1.1.101
   1-acyl-sn-glycerone phosphate used for phosphatidylethanolamine + NADPH_C21H30N7O17P3 => NADP(+)_C21H28N7O17P3 + 1-acyl-sn-glycerol-3-phosphate used for phosphatidylethanolamine  (cytoplasm)
   Genes: g184098

Genes: g188006, g184098, g181254, g126602, g194479, g35440, g202968, g50299, g41614, g51030

Subsystem: Phosphatidylethanolamine